NCKIPSD
Type: protein
Organism: Homo sapiens
Identifier: Q9NZQ3
Protein name: NCK-interacting protein with SH3 domain

Curated causal relations that act on it:
- MAPK3 (Mitogen-activated protein kinase 3) up-regulates NCKIPSD by phosphorylation.
  Evidence (PMID 14559906; Homo sapiens): Spin90 was phosphorylated by erk1, which was, itself, activated by cell adhesion and platelet-derived growth factor. Such phosphorylation of spin90 likely promotes the interaction of the spin90.betapix.wasp complex and nck
- SRC (Proto-oncogene tyrosine-protein kinase Src) up-regulates the activity of NCKIPSD by phosphorylation.
  Evidence (PMID 23342115; Homo sapiens): These results indicate that phosphorylation of SPIN90 by Src is essential for its synaptic targeting.